MNXR116911: D-glucuronate dehydrogenase

Reaction: NADH + D-glucaro-1,5-lactone + H(+) = beta-D-glucuronate + NAD(+)
Mass and charge balanced.
Compounds:
- NADH (MNXM10; chebi:57945), C21H27N7O14P2, charge -2, SMILES NC(=O)C1=CN([C@@H]2O[C@H](COP(=O)([O-])OP(=O)([O-])OC[C@H]3O[C@@H](N4C=NC5=C4N=CN=C5N)[C@H](O)[C@@H]3O)[C@@H](O)[C@H]2O)C=CC1
- D-glucaro-1,5-lactone (MNXM18123; chebi:83384), C6H7O7, charge -1, SMILES O=C([O-])[C@H]1OC(=O)[C@H](O)[C@@H](O)[C@@H]1O
- H(+) (MNXM1; mnx:PROTON), H, charge 1, SMILES [H+]
- beta-D-glucuronate (MNXM728682; chebi:85313), C6H9O7, charge -1, SMILES O=C([O-])[C@H]1O[C@@H](O)[C@H](O)[C@@H](O)[C@@H]1O
- NAD(+) (MNXM8; chebi:57540), C21H26N7O14P2, charge -1, SMILES NC(=O)C1=CC=C[N+]([C@@H]2O[C@H](COP(=O)([O-])OP(=O)([O-])OC[C@H]3O[C@@H](N4C=NC5=C4N=CN=C5N)[C@H](O)[C@@H]3O)[C@@H](O)[C@H]2O)=C1
EC numbers: 1.1.1.203 (uronate dehydrogenase)

The same reaction in each source database:
- MetaCyc RXN-11407 (D-glucuronate dehydrogenase): beta-D-glucuronate + NAD+ => D-glucaro-1,5-lactone + NADH + H+
- Rhea 43500: beta-D-glucuronate + NAD(+) = D-glucaro-1,5-lactone + NADH + H(+)
- ModelSEED rxn43934 (D-glucuronate dehydrogenase): NAD + beta-D-Glucuronic acid = NADH + H+ + 1,5-glucarolactone
